Text mining of the figure suggests these Homo sapiens genes: GRB10, PDK1, PTEN, TSC1, TBC1D7, RHEB, TFEB, DEPTOR, PGC, ATG13

Caption: Abbreviated diagrammatic representation of the PI3K, Akt, mTOR cell signaling pathway, and associated pathways, as a major regulator of cell function (see Laplante and Sabatini for a more extensive chart of mTOR-related cell signaling). The mTOR is an atypical serine/threonine kinase that is present in 2 distinct complexes. The first, mTORC1, is highlighted and is composed of mTOR, Raptor, GβL, and DEPTOR and is inhibited by rapamycin. It is a master growth regulator that senses and integrates diverse nutritional and environmental cues, including growth factors, energy levels, cellular stress, and amino acids. It couples these signals to the promotion of cellular growth by phosphorylating substrates that potentiate anabolic processes such as mRNA translation and lipid synthesis or limit catabolic processes such as autophagy. The pathways from mTORC1 leading to activation of autophagy (highlighted) are indicated in red (heavy arrows). Interactions with AMPK (circled) are also shown. Overactivity of mTORC1 is believed to trigger inflammatory processes which can result in pathological injury and processes leading to many cancers and degenerative diseases; and aberrant mTOR signaling is involved in many disease states including cancer, cardiovascular disease, and diabetes. Adapted from Moore and with permission from Cell Signaling Technology, mTOR Signaling Interactive Pathway: https://www.cellsignal.com/contents/science-cst-pathways-pi3k-akt-signaling-resources/mtor-signaling-interactive-pathway/pathways-mtor-signaling. Key to major constituents and symbols: Akt indicates serine/threonine kinase or protein kinase B; AMPK, 5′-adenosine monophosphate-activated protein kinase; mRNA, messenger RNA; mTOR, mechanistic target of rapamycin; mTORC1, mammalian target of rapamycin complex 1; PI3K, phosphatidylinositol-3 kinase; PIP3, phosphatidylinositol 3,4,5 trisphosphate; PTEN, phosphatase and tensin homolog; ROS, reactive oxygen species; activation, ↑; inhibition, T.
Paper: Lysosomes, Autophagy, and Hormesis in Cell Physiology, Pathology, and Age-Related Disease. Michael N. Moore. Dose Response. 2020 Jul-Sep;18(3):1559325820934227. PMC7343375, F2
Pathway figure: Abbreviated diagrammatic representation of the PI3K, Akt, mTOR cell signaling pathway, and associated pathways, as a major regulator of cell function (see Laplante and Sabatini for a more extensive chart of mTOR-related cell signaling)
